thymine (Homo sapiens): relations recorded in Recon X
The pairs below are inferred automatically from reactions and complexes. Any citations are for those, not for the pair itself.

thymine is produced from 5,6-dihydrothymine [PMID 1512248, 8221682]; thymidine [PMID 718961, 1590793, 7028324, 7284378, 9693094, 14725767].
thymine is used to produce 5,6-dihydrothymine [PMID 1260500, 1512248, 8083224, 8221682, 8615641]; thymidine [PMID 718961, 1590793, 7028324, 7284378, 9693094, 14725767].
thymine reacts with 2-deoxy-D-ribofuranose 1-phosphate(2-) [PMID 718961, 1590793, 7028324, 7284378, 9693094, 14725767].